Pathway: L-valine biosynthesis
Organism: Neurospora crassa (strain ATCC 24698 / 74-OR23-1A / CBS 708.71 / DSM 1257 / FGSC 987)

Class: Amino-acid biosynthesis

Sub-pathway: L-valine from pyruvate
Step 2 of 4: Ketol-acid reductoisomerase, mitochondrial, gene ilv-2, UniProt P38674, EC 1.1.1.86
  (2R)-2,3-dihydroxy-3-methylbutanoate + NADP(+) = (2S)-2-acetolactate + NADPH + H(+) [RHEA:22068]
  (2R,3R)-2,3-dihydroxy-3-methylpentanoate + NADP(+) = (S)-2-ethyl-2-hydroxy-3-oxobutanoate + NADPH + H(+) [RHEA:13493]
  Cofactors: Mg(2+)
  Location: Mitochondrion
